FBXO42: innate immunity interactions
Curated in InnateDB. Organism: Homo sapiens.

- FBXO42 interacts with NEDD8 (physical association). affinity chromatography technology, PMID 18247557; anti tag coimmunoprecipitation, epithelial cell, embryonic kidney cell line, PMID 21145461
- RHOB interacts with FBXO42 (physical association). two hybrid, PMID 19637314